1 reaction in ModelSEED biochemistry, ordered through shared intermediates.

1. taurine:2-oxoglutarate aminotransferase (rxn01233): 2-Oxoglutarate + Taurine <=> L-Glutamate + Sulfoacetaldehyde. EC 2.6.1.55; dG'0 -0.1 +/- 0.5 kcal/mol (eQuilibrator)

Name of this MetaCyc pathway: taurine degradation III
Classes: Taurine Degradation; Nitrogen Compound Metabolism; Sulfur Compound Metabolism; Inorganic Nutrient Metabolism; Degradation/Utilization/Assimilation
Contained in: superpathway of taurine degradation